Uncharacterized protein YadE (yadE, b0130, UniProt P31666)

Organism: Escherichia coli K-12 MG1655
EC: 3.-.-.-
General function: carbohydrate metabolic process

Gene Ontology:
Function: carbohydrate metabolic process; hydrolase activity, acting on carbon-nitrogen (but not peptide) bonds